Organism: Homo sapiens

Complexes listed under this subunit:
1. [this subunit] x2 [PDB; PDB:1qqg]
2. IL4R, [this subunit] [PDB; PDB:1irs]
3. INSR, [this subunit] [PDB; PDB:2z8c, PDB:5u1m]
4. insulin receptor complex: INSR, [this subunit], SORBS1 [Compleat; PMID 11374898, 15069075]

Subunit: IRS1